# SCF E3 ubiquitin ligase complex, FBXL16 variant
Organism: Homo sapiens
Complex Portal accession: CPX-2343
Also called: CRL1-FBXL16 complex; SCF-FBXL16 complex
Assembly: Heterotetramer

E3 ubiquitin ligase which catalyzes the transfer of ubiquitin from an E2 enzyme to a substrate bound to a substrate receptor by promoting the formation of an isopeptide bond between the Ub carboxy-terminus and specific lysine side chains on the substrate. SCF-FBXL15 target proteins include the transcriptional regulator of the adaptive response to hypoxia HIF1A (Q16665)

Properties: The cullin protein (CUL1) acts as an assembly factor that provides a scaffold for assembly of a RING box-domain protein (RBX1), the adaptor protein (SKP1) and a substrate receptor. CUL1 consists of an N-terminal helical region that adopts a long stalk-like structure and binds the SKP1-F box protein, and a C-terminal globular domain that binds RBX1. CUL1 binds the SKP1-F box protein complex through the N-terminal portion of its first cullin repeat interacting with both SKP1 and the F-box motif

Gene Ontology: SCF ubiquitin ligase complex (GO:0019005); SCF-dependent proteasomal ubiquitin-dependent protein catabolic process (GO:0031146); ubiquitin binding (GO:0043130); ubiquitin protein ligase activity (GO:0061630)

Components:
RBX1 (E3 ubiquitin-protein ligase RBX1, UniProt P62877), 1 copy
SKP1 (S-phase kinase-associated protein 1, UniProt P63208), 1 copy
CUL1 (Cullin-1, UniProt Q13616), 1 copy
FBXL16 (F-box/LRR-repeat protein 16, UniProt Q8N461), 1 copy

EC: 2.3.2.27
PDB structures: 1LDJ
Evidence: biological system reconstruction evidence based on inference from background scientific knowledge used in manual assertion (ECO:0005547)
References: PMID 34445249, PMID 34818544, PMID 11961546, PMID 15520277, PMID 33234069